C-Terminal [mycofactocin precursor peptide]-glycyl-L-valyl-L-tyrosine
KEGG compound C22344

## Reactions
  C-Terminal [mycofactocin precursor peptide]-glycyl-L-valyl-L-tyrosine + S-Adenosyl-L-methionine <=> C-Terminal [mycofactocin precursor peptide]-glycyl-L-valyl-4-[2-aminoethenyl]phenol + CO2 + 5'-Deoxyadenosine + L-Methionine (R12724, EC 1.3.98.7)
